SynGO synapse annotation of Dbn1
Organism: Mus musculus
Type: Gene Ontology causal activity model
Rationale: This paper shows the ultrastructural localization of drebrin A primarily in dendritic spines, as visualized by horseradish peroxidase/diaminobenzidine (HRP/DAB) staining (Figure 1). The localization was highest in the spine cytoplasm (~56%), with smaller fractions in or at the PSD (~25%), and at the plasma membrane (~15%) (Figure 3).. Experimental description: from M&M: "C57BL mice were purchased from Charles River (Tsukuba, Japan) and bred and housed"
Gene products: Dbn1

Annotated activities:
1. activity of Dbn1 [PMID 17559090]
   occurs in: postsynaptic density (part of glutamatergic synapse (part of cerebral cortex)) [PMID 17559090]